PRK1 (SGD:S000001357)
Organism: Saccharomyces cerevisiae S288C
Type: Gene Ontology causal activity model

Annotated activities:
- PRK1 acts in negative regulation of clathrin-dependent endocytosis [genetic interaction: PMID 13679512]
- PRK1 acts in actin cortical patch assembly [mutant phenotype: PMID 12952930]
- PRK1 acts in negative regulation of protein-containing complex assembly (input actin cytoskeleton-regulatory complex) [mutant phenotype: PMID 11739778]
- PRK1 acts in negative regulation of actin cortical patch assembly [genetic interaction: PMID 9885245]
- PRK1 has protein kinase activity [high throughput direct assay: PMID 16319894]
- PRK1 has protein serine/threonine kinase activity; input SLA1 [direct assay: PMID 11739778, PMID 17978096]
- PRK1 has protein serine/threonine kinase activity; input YAP1801 [direct assay: PMID 13679512]
- PRK1 has protein serine/threonine kinase activity; input PAN1 [direct assay: PMID 13679512, PMID 17978096, PMID 9885245]
- PRK1 has protein serine/threonine kinase activity; input ENT1 [direct assay: PMID 13679512]
- PRK1 has protein serine/threonine kinase activity; input SCD5 [direct assay: PMID 12956961, PMID 13679512]
Other statements:
- PRK1 (located in actin cortical patch) [direct assay: PMID 9885245]
- PRK1 (located in mating projection tip) [high throughput direct assay: PMID 19053807]